ATP synthase protein 8 (gene ATP8, UniProt Q45LL1, BMDBP00749)

Organism: Bos taurus
Type: enzyme
General function: Involved in hydrogen ion transmembrane transporter acti
Specific function: Mitochondrial membrane ATP synthase (F(1)F(0) ATP synthase or Complex V) produces ATP from ADP in the presence of a proton gradient across the membrane which is generated by electron transport complexes of the respiratory chain. F-type ATPases consist of two structural domains, F(1) - containing the extramembraneous catalytic core and F(0) - containing the membrane proton channel, linked together by a central stalk and a peripheral stalk. During catalysis, ATP synthesis in the catalytic domain of F(1) is coupled via a rotary mechanism of the central stalk subunits to proton translocation. Part of the complex F(0) domain. Minor subunit located with subunit a in the membrane.

Associated metabolites:
Hydrogen